Organism: Oryctolagus cuniculus (Rabbit)

Sub-pathway: IMP from AMP
Step 1 of 1: AMP deaminase 1, gene AMPD1, UniProt P81072, EC 3.5.4.6
  AMP + H2O + H(+) => IMP + NH4(+) [RHEA:14777] PMID:9114497
  Cofactors: Zn(2+)
  Evidence for the pathway: curator inference (PMID:9114497)

Pathway: IMP biosynthesis via salvage pathway (purine metabolism) in Oryctolagus cuniculus (Rabbit).
